A microbial biotransformation rule
Aerobic Likelihood: Unlikely
EAWAG-BBD Reaction(s):
- Endosulfan diol (OCC1C(CO)C2(Cl)C(Cl)=C(Cl)C1(Cl)C2(Cl)Cl) => Endosulfan ether (ClC1=C(Cl)C2(Cl)C3COCC3C1(Cl)C2(Cl)Cl) + H2O; catalysed by endosulfan diol hydrolyase (cyclizing) (EC 3.3.2.-); reference: Hussain S, Arshad M, Saleem M, Khalid A. Biodegradation (2007) 18(6): 731-40.
Enzymes whose known reactions match this rule in silico (enviLink): endosulfan diol hydrolyase (cyclizing) (EC 3.3.2.-).

Rule bt0370: 1,2-Dimethanol aliphatic ring -> Tetrahydrofuran derivative.